Target: cyclin dependent kinase 4
Class: enzyme
Family: CDK4 subfamily
Genes: human CDK4; mouse Cdk4; rat Cdk4

Ligands:
1. Approved drug: abemaciclib (inhibitor, inhibition; pIC50 8.7; human; PMID 24919854)
2. Approved drug: bireociclib (inhibitor, inhibition; pIC50 8.5; human; PMID 40013319)
3. Approved drug: culmerciclib (inhibitor, inhibition; pIC50 9.5; human; PMID 38670537)
4. Approved drug: dalpiciclib (inhibitor, inhibition; pIC50 8.0; human)
5. Approved drug: lerociclib (inhibitor, inhibition; pIC50 9.0; human)
6. Approved drug: palbociclib (inhibitor, inhibition; pIC50 8.0; human; PMID 15542782)
7. Approved drug: palbociclib (inhibitor, inhibition; pIC50 7.4; human)
8. Approved drug: palbociclib (inhibitor, inhibition; pIC50 8.5; human; PMID 31330105)
9. Approved drug: ribociclib (inhibitor, inhibition, selective; pIC50 8.0; human)
10. Approved drug: tibremciclib (inhibitor, inhibition; pIC50 8.7; human)
11. Approved drug: trilaciclib (inhibitor, inhibition; pIC50 9.0; human; PMID 26826116)
12. Approved drug: trilaciclib (inhibitor, inhibition; pKd 10.0; human; PMID 26826116)
13. AT-7519 (inhibitor, inhibition; pIC50 7.0; human; PMID 19174555)
14. BMS-387032 (inhibitor, inhibition; pKi 6.0; human; PMID 23252711)
15. BSJ-03-123 (inhibitor, inhibition; pIC50 7.0; human; PMID 30802347)
16. BSJ-03-204 (inhibitor, inhibition; pIC50 7.6; human; PMID 30802347)
17. BSJ-04-132 (inhibitor, inhibition; pIC50 7.3; human; PMID 30802347)
18. CDK inhibitor 4.35 (inhibitor, inhibition; pIC50 6.2; human; PMID 30943029)
19. CGP74514A (inhibitor, inhibition, non-selective; pIC50 5.5; human; PMID 30234987)
20. CP-10 (inhibitor, inhibition; pIC50 7.5; human; PMID 31330105)
21. Cdk2 inhibitor IV (inhibitor, inhibition; pIC50 5.3; human; PMID 16170024)
22. Cdk4 inhibitor (inhibitor, inhibition; pIC50 7.1; human; PMID 12747775)
23. Cdk4 inhibitor II (inhibitor, inhibition; pIC50 6.7; human; PMID 10632371)
24. Cdk4 inhibitor III (inhibitor, inhibition; pIC50 8.2; human; PMID 10743948)
25. INCB127443 (inhibitor, inhibition; pIC50 7.9; human)
26. PF-06873600 (inhibitor, inhibition; pKi 8.9; human)
27. PRT3645 (inhibitor, inhibition; pIC50 7.7; human)
28. R547 (inhibitor, inhibition; pKi 9.0; human; PMID 17121911)
29. RGB-286638 (inhibitor, inhibition; pIC50 8.4; human; PMID 23807770)
30. Ro-0505124 (inhibitor, inhibition; pIC50 7.7; human)
31. SU9516 (inhibitor, inhibition; pIC50 6.7; human; PMID 11507069)
32. SU9516 (inhibitor, inhibition, non-selective; pIC50 5.8; human; PMID 30234987)
33. alvocidib (inhibitor, inhibition; pKi 7.2; human; PMID 8674031)
34. atirmociclib (inhibitor, inhibition; pKi 9.2; human)
35. cimpuciclib (inhibitor, inhibition; pIC50 9.3; human)
36. compound 9b [PMID: 18986805] (inhibitor, inhibition; pIC50 7.3; human; PMID 18986805)
37. crozbaciclib (inhibitor, inhibition; pIC50 8.5; human; PMID 29247857)
38. fascaplysin (inhibitor, inhibition; pIC50 6.5; human; PMID 10973815)
39. inixaciclib (inhibitor, inhibition; pIC50 8.7; human)
40. milciclib (inhibitor, inhibition; pIC50 6.8; human; PMID 19603809)
41. milciclib (inhibitor, inhibition; pIC50 6.7; human; PMID 30234987)
42. narazaciclib (inhibitor, inhibition; pIC50 8.4; human; PMID 24417566)
43. purvalanol A (inhibitor, inhibition; pIC50 6.1; human; PMID 9677190)
44. purvalanol B (inhibitor, inhibition; pIC50 5.0; human; PMID 9677190)
45. riviciclib (inhibitor, inhibition; pIC50 7.2; human; PMID 17363486)
46. tanuxiciclib (inhibitor, inhibition; pIC50 6.5; human)
47. ulecaciclib (inhibitor, inhibition; pKi 8.5; human; PMID 28156111)
48. voruciclib (inhibitor, inhibition, non-selective; pIC50 7.1; human; PMID 26606677)
49. vustanaciclib (inhibitor, inhibition; pIC50 8.0; human)
50. reziciclideg (binding; human; PROTAC degrader)